Organism: Escherichia coli (strain 55989 / EAEC)

Sub-pathway: oxaloacetate from (S)-malate (quinone route)
Step 1 of 1: Probable malate:quinone oxidoreductase, gene mqo (EC55989_2465), UniProt B7LAN4, EC 1.1.5.4
  (S)-malate + a quinone = a quinol + oxaloacetate [RHEA:46012]
  Cofactors: FAD
  Evidence for the pathway: by sequence model

Sub-pathway: succinate from succinyl-CoA (ligase route)
Step 1 of 1: Succinate--CoA ligase [ADP-forming] subunit beta, gene sucC (EC55989_0711), UniProt B7LAD4, EC 6.2.1.5
  succinyl-CoA + ADP + phosphate => succinate + ATP + CoA [RHEA:17661]
  succinyl-CoA + GDP + phosphate => GTP + succinate + CoA [RHEA:22120]
  Cofactors: Mg(2+)
  Function: Succinyl-CoA synthetase functions in the citric acid cycle (TCA), coupling the hydrolysis of succinyl-CoA to the synthesis of either ATP or GTP and thus represents the only step of substrate-level phosphorylation in the TCA. The beta subunit provides nucleotide specificity of the enzyme and binds the substrate succinate, while the binding sites for coenzyme A and phosphate are found in the alpha subunit.
  Evidence for the pathway: by sequence model

Pathway: tricarboxylic acid cycle (carbohydrate metabolism) in Escherichia coli (strain 55989 / EAEC).
